Pathway: fatty acid biosynthesis
Organism: Bacillus cereus (strain AH187)

Class: Lipid metabolism

Member: Acyl carrier protein, gene acpP (BCAH187_A3898), UniProt B7HLI3
  Location: Cytoplasm
  Function: Carrier of the growing fatty acid chain in fatty acid biosynthesis.
  Evidence for the pathway: by sequence model
